One subsystem of iECB_1328, a genome-scale metabolic model of Escherichia coli B str. REL606: 41 reactions and 40 genes.

1. Adenosylmethionine decarboxylase, EC 4.1.1.50
   S-Adenosyl-L-methionine + H+ -> S-Adenosylmethioninamine + CO2  (cytosol)
   Genes: speD [ECB_00119]
   Rhea 15982, 15983; KEGG R00178; MetaNetX MNXR95455

2. Aminopropylcadaverine synthase, EC 2.5.1.16
   1,5-Diaminopentane + S-Adenosylmethioninamine -> 5-Methylthioadenosine + H+ + N-3-aminopropyl-1,5-diaminopentane  (cytosol)
   Genes: speE [ECB_00120]
   Rhea 33387, 33389; KEGG R08359; MetaNetX MNXR95867

3. Methylthioadenosine nucleosidase, EC 3.2.2.9, 3.2.2.16
   5-Methylthioadenosine + H2O -> 5-Methylthio-D-ribose + Adenine  (cytosol)
   Genes: pfs [ECB_00158]
   Rhea 13620, 13619; KEGG R01401; MetaNetX MNXR101744

4. Spermidine synthase, EC 2.5.1.16
   S-Adenosylmethioninamine + Putrescine -> 5-Methylthioadenosine + H+ + Spermidine  (cytosol)
   Genes: speE [ECB_00120]
   Rhea 12724, 12721; KEGG R01920; MetaNetX MNXR95860

5. Glutathionylspermidine synthetase, EC 6.3.1.8, 6.3.1.9
   ATP + Reduced glutathione + Spermidine -> ADP + Glutathionylspermidine + H+ + Phosphate  (cytosol)
   Genes: gss [ECB_02864]
   Rhea 21272, 21273; KEGG R01917; MetaNetX MNXR100438

6. Glutathionylspermidine amidase, EC 3.5.1.-, 3.5.1.78
   Glutathionylspermidine + H2O -> Reduced glutathione + Spermidine  (cytosol)
   Genes: gss [ECB_02864]
   Rhea 17175, 17173; KEGG R01918; MetaNetX MNXR100437

7. Spermidine acetyltransferase, EC 2.3.1.57
   Acetyl-CoA + Spermidine -> N1-Acetylspermidine + Coenzyme A + H+  (cytosol)
   Genes: speG [ECB_01553]
   Rhea 28153, 28151; MetaNetX MNXR104491

8. Spermidine acetyltransferase (N8), EC 2.6.1.29, 2.3.1.57
   Acetyl-CoA + Spermidine -> Coenzyme A + H+ + N8-Acetylspermidine  (cytosol)
   Genes: speG [ECB_01553]
   Rhea 28272, 28273; MetaNetX MNXR104492

9. Acetylornithine deacetylase, EC 3.5.1.16, 3.5.1.14
   N2-Acetyl-L-ornithine + H2O -> Acetate + Ornithine  (cytosol)
   Genes: argE [ECB_03842]
   Rhea 15941, 15942; KEGG R00669; MetaNetX MNXR95377

10. Ornithine carbamoyltransferase, EC 2.1.3.3
   Carbamoyl phosphate + Ornithine <-> L-Citrulline + H+ + Phosphate  (cytosol)
   Genes: argI [ECB_04120]
   Rhea 19514, 19516; KEGG R01398; MetaNetX MNXR102137

11. Argininosuccinate synthase, EC 6.3.4.5
   L-Aspartate + ATP + L-Citrulline -> AMP + N(omega)-(L-Arginino)succinate + H+ + Diphosphate  (cytosol)
   Genes: argG [ECB_03038]
   Rhea 10933, 10935; KEGG R01954; MetaNetX MNXR138060

12. Argininosuccinate lyase, EC 4.3.2.1
   N(omega)-(L-Arginino)succinate <-> L-Arginine + Fumarate  (cytosol)
   Genes: argH [ECB_03845]
   Rhea 24021, 24020; KEGG R01086; MetaNetX MNXR138059

13. Arginine decarboxylase, EC 4.1.1.19
   L-Arginine + H+ -> Agmatine + CO2  (cytosol)
   Genes: adiA [ECB_03988]
   Rhea 17641, 17642; KEGG R00566; MetaNetX MNXR95940

14. Agmatinase, EC 3.5.3.11
   Agmatine + H2O -> Putrescine + Urea  (cytosol)
   Genes: speB [ECB_02767]
   Rhea 13929, 13931; KEGG R01157; MetaNetX MNXR95554

15. Putrescine Transaminase, EC 2.6.1.29, 2.6.1.82
   2-Oxoglutarate + Putrescine -> 4-Aminobutanal + L-Glutamate  (cytosol)
   Genes: ygjG [ECB_02942]
   Rhea 23817, 23819; KEGG R01155; MetaNetX MNXR103337

16. Aminobutyraldehyde dehydrogenase, EC 1.2.1.19, 1.2.1.3, 1.2.1.-
   4-Aminobutanal + H2O + Nicotinamide adenine dinucleotide -> 4-Aminobutanoate + 2 H+ + Nicotinamide adenine dinucleotide - reduced  (cytosol)
   Genes: ydcW [ECB_01401]
   Rhea 19108, 19105; KEGG R02549; MetaNetX MNXR95191

17. 4-aminobutyrate transaminase, EC 2.6.1.19
   4-Aminobutanoate + 2-Oxoglutarate -> L-Glutamate + Succinic semialdehyde  (cytosol)
   Genes: gabT [ECB_02518] or goaG [ECB_01279]
   Rhea 23353, 23352; KEGG R01648; MetaNetX MNXR95186

18. N-acetylglutamate synthase, EC 2.3.1.1
   Acetyl-CoA + L-Glutamate -> N-Acetyl-L-glutamate + Coenzyme A + H+  (cytosol)
   Genes: argA [ECB_02666]
   Rhea 24295, 24292; KEGG R00259; MetaNetX MNXR95259

19. Acetylglutamate kinase, EC 2.7.2.8
   N-Acetyl-L-glutamate + ATP -> N-Acetyl-L-glutamyl 5-phosphate + ADP  (cytosol)
   Genes: argB [ECB_03844]
   Rhea 14632, 14631; KEGG R02649; MetaNetX MNXR95256

20. N-acetyl-g-glutamyl-phosphate reductase, EC 1.2.1.38
   N-Acetyl-L-glutamate 5-semialdehyde + Nicotinamide adenine dinucleotide phosphate + Phosphate <-> N-Acetyl-L-glutamyl 5-phosphate + H+ + Nicotinamide adenine dinucleotide phosphate - reduced  (cytosol)
   Genes: argC [ECB_03843]
   Rhea 21590, 21591; KEGG R03443; MetaNetX MNXR95530

21. Acetylornithine transaminase, EC 2.6.1.11
   N2-Acetyl-L-ornithine + 2-Oxoglutarate <-> N-Acetyl-L-glutamate 5-semialdehyde + L-Glutamate  (cytosol)
   Genes: astC [ECB_01717] or argD [ECB_03210]
   Rhea 18051, 18050; KEGG R02283; MetaNetX MNXR95388

22. N-acetylornithine deacetylase
   N-Acetyl-L-glutamate 5-semialdehyde + H2O -> Acetate + L-Glutamate 5-semialdehyde  (cytosol)
   Genes: argE [ECB_03842]
   Rhea 30505, 30503; MetaNetX MNXR101860

23. L-glutamate 5-semialdehyde dehydratase (spontaneous)
   L-Glutamate 5-semialdehyde -> 1-Pyrroline-5-carboxylate + H2O + H+  (cytosol)
   Genes: none (spontaneous)
   Rhea 28237, 28234; KEGG R03314; MetaNetX MNXR99897

24. 1-pyrroline-5-carboxylate dehydrogenase, EC 1.5.1.12, 1.2.1.88
   1-Pyrroline-5-carboxylate + 2 H2O + Nicotinamide adenine dinucleotide -> L-Glutamate + H+ + Nicotinamide adenine dinucleotide - reduced  (cytosol)
   Genes: putA [ECB_01017]
   Rhea 16417, 16418; KEGG R00707; MetaNetX MNXR102301

25. Glutamate 5-kinase, EC 2.7.2.11
   ATP + L-Glutamate -> ADP + L-Glutamate 5-phosphate  (cytosol)
   Genes: proB [ECB_00239]
   Rhea 14878, 14880; KEGG R00239; MetaNetX MNXR100277

26. Glutamate-5-semialdehyde dehydrogenase, EC 1.2.1.41
   L-Glutamate 5-phosphate + H+ + Nicotinamide adenine dinucleotide phosphate - reduced -> L-Glutamate 5-semialdehyde + Nicotinamide adenine dinucleotide phosphate + Phosphate  (cytosol)
   Genes: proA [ECB_00240]
   Rhea 19541, 19543; KEGG R03313; MetaNetX MNXR99896

27. 2-keto-4-methylthiobutyrate transamination, EC 2.6.1.57, 2.6.1.5
   2-keto-4-methylthiobutyrate + L-Glutamate -> 2-Oxoglutarate + L-Methionine  (cytosol)
   Genes: tyrB [ECB_03926]
   Rhea 25799, 25797; KEGG R07396; MetaNetX MNXR95923

28. Succinylornithine transaminase, EC 2.6.1.81
   2-Oxoglutarate + N2-Succinyl-L-ornithine -> L-Glutamate + N2-Succinyl-L-glutamate 5-semialdehyde  (cytosol)
   Genes: astC [ECB_01717]
   Rhea 16954, 16953; KEGG R04217; MetaNetX MNXR104477

29. Succinylglutamic semialdehyde dehydrogenase, EC 1.2.1.71
   H2O + Nicotinamide adenine dinucleotide + N2-Succinyl-L-glutamate 5-semialdehyde -> 2 H+ + Nicotinamide adenine dinucleotide - reduced + N2-Succinyl-L-glutamate  (cytosol)
   Genes: astD [ECB_01715]
   Rhea 10813, 10812; KEGG R05049; MetaNetX MNXR104368

30. Succinylglutamate desuccinylase, EC 3.5.1.96
   H2O + N2-Succinyl-L-glutamate -> L-Glutamate + Succinate  (cytosol)
   Genes: astE [ECB_01713]
   Rhea 15170, 15172; KEGG R00411; MetaNetX MNXR104362

31. Pyrroline-5-carboxylate reductase, EC 1.5.1.2
   1-Pyrroline-5-carboxylate + 2 H+ + Nicotinamide adenine dinucleotide phosphate - reduced -> Nicotinamide adenine dinucleotide phosphate + L-Proline  (cytosol)
   Genes: proC [ECB_00333]
   Rhea 14111, 14112; KEGG R01251; MetaNetX MNXR102302

32. Proline dehydrogenase, EC 1.5.-.-, 1.5.99.8
   Flavin adenine dinucleotide oxidized + L-Proline -> 1-Pyrroline-5-carboxylate + Flavin adenine dinucleotide reduced + H+  (cytosol)
   Genes: putA [ECB_01017]
   Rhea 26124, 26127; KEGG R10507; MetaNetX MNXR103187

33. Gamma-hydroxybutyrate dehydrogenase (NADH), EC 1.1.1.61
   H+ + Nicotinamide adenine dinucleotide - reduced + Succinic semialdehyde <-> Gamma-hydroxybutyrate + Nicotinamide adenine dinucleotide  (cytosol)
   Genes: yihU [ECB_03767]
   Rhea 23948, 23950; KEGG R01644; MetaNetX MNXR100140

34. Succinate-semialdehyde dehydrogenase (NAD), EC 1.2.1.16, 1.2.1.24
   H2O + Nicotinamide adenine dinucleotide + Succinic semialdehyde -> 2 H+ + Nicotinamide adenine dinucleotide - reduced + Succinate  (cytosol)
   Genes: yneI [ECB_01482]
   Rhea 13218, 13219; KEGG R00713; MetaNetX MNXR104540

35. Succinate-semialdehyde dehydrogenase (NADP), EC 1.2.1.79, 1.2.1.16
   H2O + Nicotinamide adenine dinucleotide phosphate + Succinic semialdehyde -> 2 H+ + Nicotinamide adenine dinucleotide phosphate - reduced + Succinate  (cytosol)
   Genes: gabD [ECB_02517] or yneI [ECB_01482]
   Rhea 13216, 13215; KEGG R00714; MetaNetX MNXR104541

36. Arginine succinyltransferase, EC 2.3.1.109
   L-Arginine + Succinyl-CoA -> Coenzyme A + H+ + N2-Succinyl-L-arginine  (cytosol)
   Genes: astA [ECB_01716]
   Rhea 15185, 15187; KEGG R00832; MetaNetX MNXR96115

37. Succinylarginine dihydrolase, EC 3.5.3.23
   2 H2O + 2 H+ + N2-Succinyl-L-arginine -> CO2 + 2 Ammonium + N2-Succinyl-L-ornithine  (cytosol)
   Genes: astB [ECB_01714]
   Rhea 19534, 19535; KEGG R04189; MetaNetX MNXR104239

38. Ornithine Decarboxylase, EC 4.1.1.17
   H+ + Ornithine -> CO2 + Putrescine  (cytosol)
   Genes: speC [ECB_02795]
   Rhea 22964, 22967; KEGG R00670; MetaNetX MNXR102209

39. Aminopeptidase (pro-gly)
   H2O + L-Prolinylglycine -> Glycine + L-Proline  (cytosol)
   Genes: pepA [ECB_04126] or pepD [ECB_00232] or pepB [ECB_02415] or pepN [ECB_00936]
   Rhea 28802, 28799; MetaNetX MNXR95829

40. Arginine decarboxylase, EC 4.1.1.19
   L-Arginine + H+ -> Agmatine + CO2  (periplasm)
   Genes: speA [ECB_02768]
   Rhea 17641, 17642; KEGG R00566; MetaNetX MNXR95940

41. Carbamoyl-phosphate synthase (glutamine-hydrolysing), EC 6.3.5.5
   2 ATP + L-Glutamine + H2O + Bicarbonate -> 2 ADP + Carbamoyl phosphate + L-Glutamate + 2 H+ + Phosphate  (cytosol)
   Genes: carA [ECB_00036] and carB [ECB_00037]
   Rhea 18635, 18633; KEGG R00575; MetaNetX MNXR96485

Subsystem: Arginine and Proline Metabolism